phytocassane B (cpd28874) in ModelSEED biochemistry

formula C20H30O4, charge 0, mass 334.455

Formed in:
- phytocassane C <=> phytocassane B (rxn28853)
- ent-cassa-12,15-diene-2,3alpha-ol-11-keto <=> phytocassane B (rxn28857)